Reaction: 3''-dehydroisoorientin + H2O2 = O2 + isoorientin
Mass and charge balanced.
Compounds:
- 3''-dehydroisoorientin (MNXM1378677; chebi:194218), C21H17O11, charge -1, SMILES O=C1C=C(C2=CC(O)=C(O)C=C2)OC2=CC([O-])=C([C@@H]3O[C@H](CO)[C@@H](O)C(=O)[C@H]3O)C(O)=C12
- H2O2 (MNXM732620; chebi:16240), H2O2, charge 0, SMILES [H]OO[H]
- O2 (MNXM735438; chebi:15379), O2, charge 0, SMILES O=O
- isoorientin (MNXM736532; chebi:58333), C21H19O11, charge -1, SMILES O=C1C=C(C2=CC(O)=C(O)C=C2)OC2=CC([O-])=C([C@@H]3O[C@H](CO)[C@@H](O)[C@H](O)[C@H]3O)C(O)=C12

The same reaction in each source database:
- MetaCyc: isoorientin + dioxygen => 3'-dehydroisoorientin + hydrogen peroxide
- Rhea: isoorientin + O2 = 3''-dehydroisoorientin + H2O2

Names: C-glycoside oxidase
EC numbers: 1.1.3.50 (C-glycoside oxidase)
Source identifiers: MetaCyc RXN-23816, Rhea 75259
MetaNetX MNXR202247
